Organism: Homo sapiens

Regulation collected from pathway and interaction resources:
1. AR (Androgen receptor) regulates transcription of [this gene product] [HTRIdb; PMID 20610535]
2. E2F4 (Transcription factor E2F4) regulates transcription of [this gene product] [HTRIdb; PMID 17531812]

Intercellular roles and location: ecm, secreted

Target: HHLA1
Identifier: C9JL84
Protein name: HERV-H LTR-associating protein 1